OPRD1: pathway-derived functional interactions
Reactome functional interaction network. Organism: Homo sapiens.

OPRD1 is acted on by [catalysis] GRK1, GRK2, GRK3, GRK4, GRK5, GRK6, GRK7.
OPRD1 is functionally linked, without direction, to [same complex, shared input] ARRB1, ARRB2, GNAI1, GNAI2, GNAI3, GNAO1, GNAT3, GNB1, GNG10, GNG12, GNG13, GNG2, GNG3, GNG4, GNG5, GNG7, GNG8, GNGT1, GNGT2, PDYN, PENK, POMC.
OPRD1 is inhibited by (-) [inhibition] GPSM1, GPSM3.